YARS1 (Homo sapiens): relations recorded in Comparative Toxicogenomics Database
Pathway Commons computed the links between genes from records about chemicals. Many just mean that two genes share a chemical or a treatment in the cited papers.

YARS1 changes the state of PARP1 [PMID 25533949]; TP53 [PMID 25533949].
YARS1 has its expression controlled by FGF2 [PMID 37664457]; INS [PMID 28628672]; NOG [PMID 27188386]; PIK3CA [PMID 20453058]; TP53 [PMID 15016801].
YARS1 has its state changed by OGA.
YARS1 is affected by (-)-epigallocatechin 3-gallate [PMID 22079256]; 17beta-estradiol [PMID 20106945, 31614463, 32145629]; 2,2',4,4'-Tetrabromodiphenyl ether [PMID 19095052, 31675489]; 2,4-dibromophenyl 2,4,6-tribromophenyl ether [PMID 31675489]; 2-palmitoylglycerol [PMID 37199045]; 3-isobutyl-1-methyl-7H-xanthine [PMID 28628672]; 4,4'-sulfonyldiphenol [PMID 34186270]; 5-fluorouracil; AM-251 [PMID 16500647]; Bisphenol B [PMID 34186270]; CGP 52608 [PMID 28238834]; N(alpha)-methyl-L-tryptophan [PMID 31054353]; N-methyl-4-phenylpyridinium [PMID 24810058, 28801915]; Resveratrol [PMID 25533949]; S-(1,2-dichlorovinyl)-L-cysteine [PMID 33725128]; acrylamide [PMID 32763439]; adefovir pivoxil [PMID 25596134]; aflatoxin B1 [PMID 30157460]; all-trans-retinoic acid [PMID 33167477]; aristolochic acid A [PMID 33212167]; benzo[a]pyrene [PMID 30157460, 32717239]; bisphenol A [PMID 20678512, 21786754, 25181051, 29275510, 30903817, 32145629 and 2 more]; bisphenol F [PMID 28628672, 34186270]; butan-1-ol [PMID 29432896]; cadmium dichloride [PMID 18261755, 23741332, 25596134].
YARS1 is affected by carbamazepine [PMID 25979313]; chloroacetaldehyde [PMID 25596134]; chloropicrin [PMID 26352163]; cidofovir anhydrous [PMID 25596134]; cisplatin [PMID 20540955, 25596134]; clodronic acid [PMID 25596134]; copper(II) sulfate [PMID 19549813]; cyclosporin A [PMID 20106945, 21163907, 21632981, 25562108, 25596134, 27989131]; dexamethasone [PMID 28628672]; dioxygen [PMID 25596134]; dorsomorphin [PMID 27188386]; enzyme inhibitor [PMID 23301498]; fenofibrate [PMID 25596134]; ibuprofen [PMID 25596134]; indometacin [PMID 28628672]; ivermectin [PMID 32959892]; lamivudine [PMID 15784690]; leflunomide [PMID 28988120]; mercury dibromide [PMID 26272509, 27188386]; methylmercury chloride [PMID 23179753, 28001369]; nickel atom [PMID 24768652]; ochratoxin A [PMID 30559759]; p-chloromercuribenzoic acid [PMID 26272509, 27188386]; paracetamol [PMID 25596134, 29067470, 32479839]; perfluorononanoic acid [PMID 32588087].
YARS1 is affected by perfluorooctane-1-sulfonic acid [PMID 32588087, 36864359]; perfluorooctanoic acid [PMID 26879310, 32588087, 36864359]; phenobarbital [PMID 19084549, 19159669]; phenylmercury acetate [PMID 26272509, 27188386]; potassium chromate [PMID 22079256]; ribonucleotide; sodium arsenite [PMID 33939924]; sunitinib [PMID 31533062]; tanespimycin [PMID 31370342]; thapsigargin [PMID 22378314, 29453283]; tunicamycin [PMID 22378314, 29453283]; valproic acid [PMID 23179753, 29154799]; zidovudine [PMID 15784690]; zoledronic acid [PMID 25596134].
YARS1 is in a complex with CAPRIN1; PARP1; RORA.